Cycloheximide (part 1 of 4)
Homo sapiens, Comparative Toxicogenomics Database, MeSH D003513

Cycloheximide results in increased expression of mRNA:
- CCN2, CDC42SE2, CDCA5, CYP1B1, DNM1L, EIF2S1, ELK1, GPAA1, HNRNPH2, IL1A, IL1B, MAPK7, MMP13, MTMR7, NBR1, NR1H3, OPRK1, PAPPA, PLD3, PTN, RARRES2, SERPINE2, SERTAD2, SLC22A4, SSBP1, ST8SIA1, SYNPO, TMEM263 (PMID 19684285)
- ABCC3, AREG, CCN3, DLEU2, IGFBP4, TACC1, TFF1 (PMID 15072547)
- CCL2, CCL5, CXCL8, IL6, NFKB1 (PMID 21146893)
- EGFR, EREG, HBEGF, TGFA (PMID 15228094)
- ABCB1 (PMID 7476894)
- ADM (PMID 11032871)
- ADRB2 (PMID 24705868)
- CDKN2A (PMID 17257637)
- CYP1A1 (PMID 15385644)
- CYTOR (PMID 24036268)
- EGR2 (PMID 19350554)
- FOS (PMID 9417049)
- MIR21 (PMID 23052036)
- PLAUR (PMID 12070711)
- SLC25A27 (PMID 20385226)
- SLC3A2 (PMID 26621329)
- SLC5A5 (PMID 17164311)
- SOD2 (PMID 15330761)
- TNFRSF10B (PMID 15572759)
- UGT2B15 (PMID 16690804)
- VEGFA (PMID 11641398)

Cycloheximide results in decreased expression of protein:
- ATG13, ULK1 (PMID 27629431)
- FTH1, FTL (PMID 39954839)
- ICAM1, TJP1 (PMID 16087364)
- RNF4, TP53 (PMID 20943951)
- AHR (PMID 15385644)
- BACH1 (PMID 27393035)
- CDKN1A (PMID 26687534)
- CFLAR (PMID 12663669)
- CYP2A6 (PMID 22465937)
- EPAS1 (PMID 26735578)
- ERBB2 (PMID 20379846)
- ESR1 (PMID 24586459)
- ESRRA (PMID 34524571)
- HIF1A (PMID 39241941)
- HMOX1 (PMID 35821281)
- LDLR (PMID 22388943)
- MCL1 (PMID 14982947)
- MTERF3 (PMID 35904214)
- NDRG1 (PMID 28906492)
- NFE2L2 (PMID 25896339)
- NFKBIA (PMID 15330761)
- POR (PMID 27496950)
- PPP1R15A (PMID 29109149)
- RBL1 (PMID 20100483)
- RBPJ (PMID 22302987)
- RHOC (PMID 34873829)
- SIRT1 (PMID 31082419)
- SQSTM1 (PMID 31781319)
- TARDBP (PMID 24477737)
- TYMP (PMID 30796972)
- TYMS (PMID 35427566)

Cycloheximide results in decreased expression of mRNA:
- ABCC5, CCNA2, ERBB2, IRS1, UGT1A1 (PMID 15072547)
- APAF1, MRPS7, PRKCB (PMID 19684285)
- CDKN1A (PMID 24211769)
- CYP3A4 (PMID 21466820)
- ERBB3 (PMID 15228094)
- HSPA7 (PMID 9113384)
- TP53I11 (PMID 19333544)

Cycloheximide results in increased degradation of protein:
- MAF1, TP53 (PMID 31645432)
- CYP2E1 (PMID 9143349)
- ERBB2 (PMID 25866362)
- HIF1A (PMID 11641398)
- NFKBIA (PMID 15330761)
- TRPV4 (PMID 39089414)

Cycloheximide results in decreased activity of protein:
- ALPI (PMID 20362602)
- CYP19A1 (PMID 16480277)
- DIO2 (PMID 11425850)
- HSF1 (PMID 34170685)
- TGFB1 (PMID 31652400)

Cycloheximide affects the expression of mRNA:
- ALDH3A1, CYP1A1, CYP1B1, PTGS2 (PMID 39580082)

Cycloheximide results in increased phosphorylation of protein:
- MAPK1, MAPK3 (PMID 15087236)
- AKT1 (PMID 28634229)

Cycloheximide results in decreased stability of protein:
- ADAM17 (PMID 36558177)
- TFAP2A (PMID 36576707)

Cycloheximide results in increased activity of protein:
- CASP3 (PMID 15685448)
- CASP8 (PMID 15924153)

Cycloheximide affects the localization of protein:
- NFKB1, RELA (PMID 16637064)

Cycloheximide results in increased expression of protein:
- ADRB2 (PMID 24705868)

Cycloheximide results in increased expression of protein alternative form:
- BCL2L1 (PMID 9326359)

Cycloheximide results in decreased expression of protein alternative form:
- CFLAR (PMID 15924153)

Cycloheximide results in decreased expression of protein modified form:
- CFLAR (PMID 25619640)

Cycloheximide results in decreased expression of protein mutant form:
- FLT3 (PMID 32284743)

Cycloheximide results in decreased secretion of protein:
- IL6 (PMID 11216681)

Cycloheximide results in increased secretion of protein:
- IL6 (PMID 21146893)

Cycloheximide results in increased cleavage of protein:
- PARP1 (PMID 16051428)

Cycloheximide results in decreased degradation of protein modified form:
- PML (PMID 26049103)

Interactions in context:
- Cycloheximide promotes the reaction [Reserpine results in increased expression of ABCB1 mRNA] (PMID 7476894)
- Cycloheximide inhibits the reaction [Tetradecanoylphorbol Acetate results in decreased expression of ABCB4 mRNA] (PMID 11331069)
- [Cycloheximide co-treated with Estradiol] results in increased expression of ABCC3 mRNA (PMID 15072547)
- [Cycloheximide co-treated with Estradiol] results in decreased expression of ABCC5 mRNA (PMID 15072547)
- [Tetrachlorodibenzodioxin co-treated with Cycloheximide] affects the expression of ACSL3 mRNA (PMID 19684285)
- cordycepin inhibits the reaction [Cycloheximide results in decreased stability of ADAM17 protein] (PMID 36558177)
- N(6),N(6)-dimethyladenosine inhibits the reaction [Cycloheximide results in decreased stability of ADAM17 protein] (PMID 36558177)
- Cycloheximide inhibits the reaction [Hydrogen Peroxide results in increased expression of ADAM9 protein] (PMID 17018608)
- Cycloheximide promotes the reaction [Oxygen deficiency results in increased expression of ADM mRNA] (PMID 11032871)
- [Tetrachlorodibenzodioxin co-treated with Cycloheximide] results in increased expression of ADORA2B mRNA (PMID 19684285)
- [Cycloheximide co-treated with EDN1 protein] results in increased expression of ADRB2 mRNA (PMID 22483689)
- Cycloheximide inhibits the reaction [olodaterol affects the expression of ADRB2 mRNA] (PMID 24705868)
- Dactinomycin inhibits the reaction [Cycloheximide results in increased expression of ADRB2 protein] (PMID 24705868)
- Formoterol Fumarate promotes the reaction [Cycloheximide results in increased expression of ADRB2 mRNA] (PMID 24705868)
- N(6)-benzoyl-cyclic AMP promotes the reaction [Cycloheximide results in increased expression of ADRB2 mRNA] (PMID 24705868)
- benzyloxycarbonylleucyl-leucyl-leucine aldehyde inhibits the reaction [Cycloheximide results in decreased expression of AHR protein] (PMID 15385644)
- Cycloheximide inhibits the reaction [TGFB1 protein results in decreased expression of AHR mRNA] (PMID 9145908)
- Cycloheximide promotes the reaction [Tetrachlorodibenzodioxin results in increased degradation of and results in decreased expression of AHR protein] (PMID 15385644)
- Cycloheximide inhibits the reaction [Tetrachlorodibenzodioxin results in decreased expression of AKAP5 mRNA] (PMID 11007951)
- Cycloheximide inhibits the reaction [Tetrachlorodibenzodioxin results in decreased expression of AKAP6 mRNA] (PMID 11007951)
- Cycloheximide inhibits the reaction [cadmium acetate results in increased expression of AKR1C3 protein] (PMID 21787718)
- [Tetrachlorodibenzodioxin co-treated with Cycloheximide] results in increased expression of ALDH1A3 mRNA (PMID 19684285)
- [Tetrachlorodibenzodioxin co-treated with Cycloheximide] results in increased expression of ALDH3A2 mRNA (PMID 19684285)
- Cycloheximide inhibits the reaction [Tetrachlorodibenzodioxin results in decreased expression of ALOX5AP mRNA] (PMID 11007951)
- Cycloheximide inhibits the reaction [Tetrachlorodibenzodioxin results in decreased expression of AMHR2 mRNA] (PMID 11007951)
- Cycloheximide inhibits the reaction [Tetrachlorodibenzodioxin results in decreased expression of ANK2 mRNA] (PMID 11007951)
- [Tetrachlorodibenzodioxin co-treated with Cycloheximide] results in increased expression of ANKRD27 mRNA (PMID 19684285)
- [Tetrachlorodibenzodioxin co-treated with Cycloheximide] results in decreased expression of APAF1 mRNA (PMID 19684285)
- Cycloheximide inhibits the reaction [cobaltous chloride results in increased expression of AQP1 mRNA] (PMID 22415096)
- [Cycloheximide co-treated with Estradiol] results in increased expression of AREG mRNA (PMID 15072547)
- [Tetrachlorodibenzodioxin co-treated with Cycloheximide] results in increased expression of ARMC5 mRNA (PMID 19684285)
- [Tetrachlorodibenzodioxin co-treated with Cycloheximide] results in increased expression of ASB1 mRNA (PMID 19684285)
- Cycloheximide inhibits the reaction [2-(4-morpholinyl)-8-phenyl-4H-1-benzopyran-4-one inhibits the reaction [Cadmium Chloride results in increased expression of ATF4]] (PMID 24057571)
- Cycloheximide inhibits the reaction [Capsaicin results in increased expression of ATF4 protein] (PMID 18533110)
- Cycloheximide inhibits the reaction [Tetrachlorodibenzodioxin results in decreased expression of AVPR1A mRNA] (PMID 11007951)
- tetrachlorobenzoquinone promotes the reaction [Cycloheximide results in decreased expression of BACH1 protein] (PMID 27393035)
- Cycloheximide inhibits the reaction [Tetrachlorodibenzodioxin results in decreased expression of BBOX1 mRNA] (PMID 11007951)
- BCL2 protein inhibits the reaction [[Cycloheximide co-treated with TNFSF10 protein] results in increased activity of CASP3 protein] (PMID 22343715)
- Cycloheximide inhibits the reaction [Arsenic Trioxide results in increased expression of BCL2 protein] (PMID 34303041)
- Cycloheximide inhibits the reaction [Paclitaxel results in increased phosphorylation of BCL2 protein] (PMID 11726273)
- Dexamethasone inhibits the reaction [Cycloheximide results in increased expression of BCL2L1 protein] (PMID 9326359)
- [Tetrachlorodibenzodioxin co-treated with Cycloheximide] results in increased expression of BCL2L14 mRNA (PMID 19684285)
- Cycloheximide inhibits the reaction [Tetrachlorodibenzodioxin results in decreased expression of BDH1 mRNA] (PMID 11007951)
- Cycloheximide inhibits the reaction [Arsenic Trioxide results in increased expression of BECN1 protein] (PMID 16882451)
- [Cycloheximide co-treated with TNF] results in increased cleavage of BID protein (PMID 12925536)
- Cycloheximide inhibits the reaction [Vorinostat results in increased cleavage of BID protein] (PMID 11535817)
- ITPK1 inhibits the reaction [[Cycloheximide co-treated with TNF] results in increased cleavage of BID protein] (PMID 12925536)
- ITPK1 mutant form promotes the reaction [[Cycloheximide co-treated with TNF protein] results in increased cleavage of BID protein] (PMID 12925536)
- Cycloheximide inhibits the reaction [Nitrogen Mustard Compounds results in decreased expression of BRCA1 mRNA] (PMID 10344722)
- Cycloheximide inhibits the reaction [Nitrogen Mustard Compounds results in decreased expression of BRCA2 mRNA] (PMID 10344722)
- Cycloheximide inhibits the reaction [Tetrachlorodibenzodioxin results in decreased expression of CALB1 mRNA] (PMID 11007951)
- Cycloheximide inhibits the reaction [Tetrachlorodibenzodioxin results in increased expression of CAMLG mRNA] (PMID 11007951)
- Cycloheximide inhibits the reaction [tetrachlorobenzoquinone results in increased expression of CASP1 protein] (PMID 26901245)
- Cycloheximide inhibits the reaction [tetrachlorobenzoquinone results in increased secretion of CASP1 protein modified form] (PMID 26901245)
- Cycloheximide inhibits the reaction [Tetrachlorodibenzodioxin results in increased expression of CASP1 mRNA] (PMID 11007951)
- benzyloxycarbonyl-valyl-alanyl-aspartic acid analog inhibits the reaction [[Cycloheximide co-treated with TNFSF10 protein] results in increased cleavage of and results in increased activity of CASP3 protein] (PMID 18222423)
- [Cycloheximide co-treated with TNF] results in increased cleavage of and results in increased activity of CASP3 protein (PMID 12925536)
- [Cycloheximide co-treated with TNFSF10 protein] results in increased activity of CASP3 protein (PMID 22343715)
- Cycloheximide inhibits the reaction [Arsenic Trioxide results in increased cleavage of CASP3 protein] (PMID 34303041)
- Cycloheximide promotes the reaction [FAS protein results in increased activity of CASP3 protein] (PMID 12760867)
- IFI6 protein inhibits the reaction [Cycloheximide results in increased activity of CASP3 protein] (PMID 15685448)
- ITPK1 inhibits the reaction [[Cycloheximide co-treated with TNF] results in increased cleavage of and results in increased activity of CASP3 protein] (PMID 12925536)
- Cycloheximide inhibits the reaction [Tetrachlorodibenzodioxin results in increased expression of CASP4 mRNA] (PMID 11007951)
- Cycloheximide inhibits the reaction [Tretinoin results in increased expression of CASP7 mRNA] (PMID 16166294)
- Cycloheximide promotes the reaction [FAS protein results in increased activity of CASP7 protein] (PMID 12760867)
- benzyloxycarbonyl-valyl-alanyl-aspartic acid analog inhibits the reaction [[Cycloheximide co-treated with TNFSF10 protein] results in increased cleavage of and results in increased activity of CASP8 protein] (PMID 18222423)
- [Cycloheximide co-treated with TNF] results in increased cleavage of and results in increased activity of CASP8 protein (PMID 12925536)
- [Cycloheximide co-treated with TNFSF10 protein] results in increased cleavage of and results in increased activity of CASP8 protein (PMID 18222423)
- Cycloheximide promotes the reaction [FAS protein results in increased activity of CASP8 protein] (PMID 12760867)
- ITPK1 inhibits the reaction [[Cycloheximide co-treated with TNF] results in increased cleavage of and results in increased activity of CASP8 protein] (PMID 12925536)
- [Cycloheximide co-treated with TNF] results in increased activity of CASP9 protein (PMID 12925536)
- [Cycloheximide co-treated with TNFSF10 protein] results in increased cleavage of and results in increased activity of CASP9 protein (PMID 18222423)
- ITPK1 inhibits the reaction [[Cycloheximide co-treated with TNF] results in increased activity of CASP9 protein] (PMID 12925536)
- CATSPER4 gene SNP affects the susceptibility to Cycloheximide (PMID 25622337)
- Cycloheximide inhibits the reaction [Rosiglitazone results in increased expression of CAV1 mRNA] (PMID 15314095)
- [Tetrachlorodibenzodioxin co-treated with Cycloheximide] results in increased expression of CBX1 mRNA (PMID 19684285)
- Cycloheximide inhibits the reaction [TNF protein results in increased expression of CCL2 protein] (PMID 22121136)
- Cycloheximide inhibits the reaction [tofacitinib inhibits the reaction [TNF protein results in increased expression of CCL2 protein]] (PMID 22121136)
- TNF protein promotes the reaction [Cycloheximide results in increased expression of CCL2 mRNA] (PMID 21146893)
- Ursodeoxycholic Acid analog inhibits the reaction [TNF protein promotes the reaction [Cycloheximide results in increased expression of CCL2 mRNA]] (PMID 21146893)
- Cycloheximide inhibits the reaction [TNF protein results in increased expression of CCL5 protein] (PMID 22121136)
- Cycloheximide inhibits the reaction [tofacitinib inhibits the reaction [TNF protein results in increased expression of CCL5 protein]] (PMID 22121136)
- TNF protein promotes the reaction [Cycloheximide results in increased expression of CCL5 mRNA] (PMID 21146893)
- Ursodeoxycholic Acid analog inhibits the reaction [TNF protein promotes the reaction [Cycloheximide results in increased expression of CCL5 mRNA]] (PMID 21146893)
- Cycloheximide inhibits the reaction [Acetylcysteine results in increased expression of CCN1 protein] (PMID 21055460)
- [Tetrachlorodibenzodioxin co-treated with Cycloheximide] results in decreased expression of CCN2 mRNA (PMID 19684285)
- [Cycloheximide co-treated with Estradiol] results in decreased expression of CCN3 mRNA (PMID 15072547)
- Cycloheximide inhibits the reaction [2,2'-(hydroxynitrosohydrazono)bis-ethanamine results in increased expression of CCN4 mRNA] (PMID 19238344)
- [Cycloheximide co-treated with Estradiol] results in increased expression of CCNA2 mRNA (PMID 15072547)
- Cycloheximide inhibits the reaction [CXCL8 protein results in increased expression of CCND1 protein] (PMID 17606477)
- Cycloheximide inhibits the reaction [EIF4E protein modified form inhibits the reaction [sodium arsenite results in decreased expression of CCND1 protein]] (PMID 25923732)
- [gingerol co-treated with Cycloheximide] results in increased degradation of CCND1 protein (PMID 18058799)
- [Tetrachlorodibenzodioxin co-treated with Cycloheximide] results in decreased expression of CCT5 mRNA (PMID 19684285)
- Cycloheximide affects the reaction [Tretinoin results in increased expression of CD38 mRNA] (PMID 21393419)
- Cycloheximide inhibits the reaction [Tetrachlorodibenzodioxin results in decreased expression of CD3E mRNA] (PMID 11007951)
- Cycloheximide inhibits the reaction [Tetrachlorodibenzodioxin results in decreased expression of CD47 mRNA] (PMID 11007951)
- Cycloheximide inhibits the reaction [Tetrachlorodibenzodioxin results in increased expression of CD63 mRNA] (PMID 11007951)
- [Tetrachlorodibenzodioxin co-treated with Cycloheximide] results in increased expression of CD8A mRNA (PMID 19684285)
- [Tetrachlorodibenzodioxin co-treated with Cycloheximide] affects the expression of CDC42SE2 mRNA (PMID 19684285)
- [Tetrachlorodibenzodioxin co-treated with Cycloheximide] results in increased expression of CDCA5 mRNA (PMID 19684285)
- Cycloheximide inhibits the reaction [TAK-243 results in increased sumoylation of CDCA7L protein] (PMID 31285264)
- Cycloheximide inhibits the reaction [Dexamethasone results in decreased expression of CDK2 mRNA] (PMID 12800980)
- 2-(4-morpholinyl)-8-phenyl-4H-1-benzopyran-4-one promotes the reaction [Cycloheximide results in decreased expression of CDKN1A protein] (PMID 26687534)
- Cycloheximide inhibits the reaction [Resveratrol results in increased expression of CDKN1A mRNA] (PMID 12690110)
- Cycloheximide inhibits the reaction [Troglitazone results in increased expression of CDKN1A protein] (PMID 10441511)
- Furazolidone promotes the reaction [Cycloheximide results in decreased expression of CDKN1A protein] (PMID 26687534)
- IGF1 protein inhibits the reaction [Cycloheximide results in decreased expression of CDKN1A protein] (PMID 26687534)
- PSME3 protein affects the reaction [Cycloheximide results in decreased expression of CDKN1A protein] (PMID 31645432)
- shogaol promotes the reaction [Cycloheximide results in decreased expression of CFLAR protein modified form] (PMID 25619640)
- Cycloheximide inhibits the reaction [Dihydrotestosterone results in decreased expression of CHRM1 mRNA] (PMID 17624924)
- [Tetrachlorodibenzodioxin co-treated with Cycloheximide] affects the expression of CITED2 mRNA (PMID 19684285)
- [Tetrachlorodibenzodioxin co-treated with Cycloheximide] results in increased expression of CLCN3 mRNA (PMID 19684285)
- Cycloheximide inhibits the reaction [Dronabinol results in increased expression of CNR1 mRNA] (PMID 17041005)
- Cycloheximide inhibits the reaction [Morphine inhibits the reaction [TNF protein results in increased expression of CNR1 mRNA]] (PMID 22258905)
- CRPPA gene SNP affects the susceptibility to Cycloheximide (PMID 25622337)
- [Tetrachlorodibenzodioxin co-treated with Cycloheximide] results in increased expression of CRYL1 mRNA (PMID 19684285)
- Cycloheximide inhibits the reaction [IL1B results in increased secretion of CSF2 protein] (PMID 9606035)
- Cycloheximide inhibits the reaction [Particulate Matter results in increased secretion of CSF2 protein] (PMID 10645887)
- Cycloheximide inhibits the reaction [Vehicle Emissions results in increased secretion of CSF2 protein] (PMID 10645887)
- Cycloheximide promotes the reaction [Tetrachlorodibenzodioxin results in decreased expression of CSNK1D mRNA] (PMID 11007951)
- CUL2 protein affects the reaction [Cycloheximide results in increased degradation of MAF1 protein] (PMID 31645432)
- Cycloheximide inhibits the reaction [TNF protein results in increased expression of CXCL10 protein] (PMID 22121136)
- Cycloheximide inhibits the reaction [tofacitinib inhibits the reaction [TNF protein results in increased expression of CXCL10 protein]] (PMID 22121136)
- Cycloheximide inhibits the reaction [cadmium sulfate results in increased secretion of CXCL8 protein] (PMID 22094458)
- Cycloheximide inhibits the reaction [CXCL8 protein affects the secretion of IL1B protein] (PMID 8071060)
- Cycloheximide inhibits the reaction [CXCL8 protein affects the secretion of IL6 protein] (PMID 8071060)
- Cycloheximide inhibits the reaction [CXCL8 protein affects the secretion of TNF protein] (PMID 8071060)
- Cycloheximide inhibits the reaction [deoxynivalenol results in increased expression of CXCL8 protein] (PMID 18308354)
- Cycloheximide inhibits the reaction [Morphine inhibits the reaction [TNF protein results in increased expression of CXCL8 mRNA]] (PMID 24068670)
- Cycloheximide inhibits the reaction [Tetradecanoylphorbol Acetate inhibits the reaction [Zinc deficiency results in decreased expression of CXCL8 protein]] (PMID 12812920)
- Cycloheximide inhibits the reaction [Tetradecanoylphorbol Acetate results in increased expression of CXCL8 protein] (PMID 12812920)
- [TNF protein co-treated with Cycloheximide] results in increased secretion of CXCL8 protein (PMID 21146893)
- TNF protein promotes the reaction [Cycloheximide results in increased expression of CXCL8 mRNA] (PMID 21146893)
- Ursodeoxycholic Acid analog inhibits the reaction [[TNF protein co-treated with Cycloheximide] results in increased secretion of CXCL8 protein] (PMID 21146893)
- Ursodeoxycholic Acid analog inhibits the reaction [TNF protein promotes the reaction [Cycloheximide results in increased expression of CXCL8 mRNA]] (PMID 21146893)
- Cycloheximide inhibits the reaction [Tetrachlorodibenzodioxin results in decreased expression of CYCS mRNA] (PMID 11007951)
- 3'-methoxy-4'-nitroflavone inhibits the reaction [Cycloheximide results in increased expression of CYP1A1 mRNA] (PMID 15385644)
- alpha-naphthoflavone inhibits the reaction [Cycloheximide results in increased expression of CYP1A1 mRNA] (PMID 15385644)
- Benzimidazoles promotes the reaction [Cycloheximide results in increased expression of CYP1A1 mRNA] (PMID 8647108)
- benzyloxycarbonylleucyl-leucyl-leucine aldehyde inhibits the reaction [[Cycloheximide co-treated with Harmaline] results in decreased expression of CYP1A1 protein] (PMID 22037238)
- benzyloxycarbonylleucyl-leucyl-leucine aldehyde inhibits the reaction [[Cycloheximide co-treated with harmalol] results in decreased expression of CYP1A1 protein] (PMID 22037238)
- beta-Naphthoflavone promotes the reaction [Cycloheximide results in increased expression of CYP1A1 mRNA] (PMID 8647108)
- Cycloheximide affects the reaction [Tetrachlorodibenzodioxin affects the expression of CYP1A1 mRNA] (PMID 39580082)
- [Cycloheximide co-treated with Harmaline] results in decreased expression of CYP1A1 protein (PMID 22037238)
- [Cycloheximide co-treated with harmalol] results in decreased expression of CYP1A1 protein (PMID 22037238)
- [Cycloheximide co-treated with Tetrachlorodibenzodioxin] results in increased expression of CYP1A1 mRNA (PMID 15385644)
- Cycloheximide inhibits the reaction [Tetrachlorodibenzodioxin results in increased expression of CYP1A1 mRNA] (PMID 11007951)
- Cycloheximide inhibits the reaction [TGFB1 protein inhibits the reaction [Tetrachlorodibenzodioxin results in increased expression of CYP1A1 mRNA]] (PMID 9145908)
- Cycloheximide promotes the reaction [[Benzo(a)pyrene co-treated with Calcitriol] results in increased expression of CYP1A1 mRNA] (PMID 29524502)
- Cycloheximide promotes the reaction [Skatole results in increased expression of CYP1A1 mRNA] (PMID 20187624)
- Cycloheximide promotes the reaction [Tetrachlorodibenzodioxin results in increased expression of CYP1A1 mRNA] (PMID 17599377, 9102211)
- Tetrachlorodibenzodioxin affects the reaction [Cycloheximide affects the expression of CYP1A1 mRNA] (PMID 39580082)
- [Tetrachlorodibenzodioxin co-treated with Cycloheximide] results in increased expression of CYP1A1 mRNA (PMID 19684285)
- Cycloheximide affects the reaction [Tetrachlorodibenzodioxin affects the expression of CYP1B1 mRNA] (PMID 39580082)
- Cycloheximide inhibits the reaction [TGFB1 protein inhibits the reaction [Tetrachlorodibenzodioxin results in increased expression of CYP1B1 mRNA]] (PMID 9145908)
- Tetrachlorodibenzodioxin affects the reaction [Cycloheximide affects the expression of CYP1B1 mRNA] (PMID 39580082)
- [Tetrachlorodibenzodioxin co-treated with Cycloheximide] results in increased expression of CYP1B1 mRNA (PMID 19684285)
- alpha-naphthoflavone inhibits the reaction [Cycloheximide promotes the reaction [Calcitriol results in increased expression of CYP24A1 mRNA]] (PMID 19244278)
- Cycloheximide inhibits the reaction [Calcitriol results in increased expression of CYP24A1 mRNA] (PMID 19244278)
- Bilirubin inhibits the reaction [Cycloheximide results in decreased expression of CYP2A6 protein] (PMID 22465937)
- (4-amidinophenyl)methanesulfonyl fluoride inhibits the reaction [Cycloheximide results in increased degradation of CYP2E1 protein] (PMID 9143349)
